Reaction: 2 PMF [side 1] + nitrite [side 2] + menaquinone-9 [side 2] + H2O [side 2] = 2 PMF [side 2] + menaquinol-9 [side 2] + nitrate [side 2]
Mass and charge balanced. Transport between compartments.
Compounds:
- PMF (MNXM01; mnx:PMF), H, charge 1, SMILES [H+]
- nitrite (MNXM107; chebi:16301), NO2, charge -1, SMILES O=N[O-]
- menaquinone-9 (MNXM1368730; chebi:44147), C56H80O2, charge 0, SMILES CC(C)=CCC/C(C)=C/CC/C(C)=C/CC/C(C)=C/CC/C(C)=C/CC/C(C)=C/CC/C(C)=C/CC/C(C)=C/CC/C(C)=C/CC1=C(C)C(=O)C2=C(C=CC=C2)C1=O
- H2O (WATER; mnx:WATER), H2O, charge 0, SMILES [H]O[H]
- menaquinol-9 (MNXM12234; chebi:84541), C56H82O2, charge 0, SMILES CC(C)=CCC/C(C)=C/CC/C(C)=C/CC/C(C)=C/CC/C(C)=C/CC/C(C)=C/CC/C(C)=C/CC/C(C)=C/CC/C(C)=C/CC1=C(C)C(O)=C2C=CC=CC2=C1O
- nitrate (MNXM732398; chebi:17632), NO3, charge -1, SMILES O=[N+]([O-])[O-]

The same reaction in each source database:
- MetaCyc: menaquinol-9 [inside] + nitrate [inside] + 2 H+ [inside] => menaquinone-9 [inside] + 2 H+ [outside] + nitrite [inside] + H2O [inside]

Names: nitrate reductase (quinone)
EC numbers: 1.7.5.1 (nitrate reductase (quinone))
Source identifiers: MetaCyc RXN-21815
MetaNetX MNXR193437
